Reaction catalysed:
- L-arginyl-[protein] + 2-oxoglutarate + O2 = (3R)-3-hydroxy-L-arginyl-[protein] + succinate + CO2
Rhea reactions: L-arginyl-[protein] + 2-oxoglutarate + O2 = (3R)-3-hydroxy-L-arginyl-[protein] + succinate + CO2 (RHEA:56744)
Cofactors recorded on its proteins: Fe(2+) (5)

Swiss-Prot proteins (5 in 5 organisms):
- Bos taurus (Bovine): KDM8 (Q1JP61)
- Drosophila melanogaster (Fruit fly): JMJD5 (Q9W0M3)
- Homo sapiens (Human): KDM8 (Q8N371)
- Mus musculus (Mouse): Kdm8 (Q9CXT6)
- Rattus norvegicus (Rat): Kdm8 (Q497B8)

This is EC 1.14.11.73, [protein]-arginine 3-hydroxylase.
Class: Oxidoreductases (EC 1.-.-.-) > Acting on paired donors, with incorporation or reduction of molecular oxygen. The oxygen incorporated need not be derived from O2 (EC 1.14.-.-) > With 2-oxoglutarate as one donor, and incorporation of one atom each of oxygen into both donors (EC 1.14.11.-)
Comments:
- The enzyme, characterized from humans, catalyzes the stereoselective formation of the (2S,3R)-hydroxy-L-arginine stereoisomer.
- So far the enzyme has been shown to act on two substrates - the 40S ribosomal protein S6 (RPS6), which is hydroxylated at R137, and, at a lower activity, RCCD1, a protein involved in chromatin stability, which is hydroxylated at R141.
- Even though the same stereoisomer is produced by the bacterial EC 1.14.11.47, the two enzymes do not exhibit any cross-reactivity on their respective ribosomal protein substrates.
